EC 1.5.99.3: L-pipecolate dehydrogenase

Class: Oxidoreductases (EC 1.-.-.-) > Acting on the CH-NH group of donors (EC 1.5.-.-) > With other acceptors (EC 1.5.99.-)
Reaction catalysed:
- L-pipecolate + A = L-1-piperideine-6-carboxylate + AH2 + H(+)
Rhea reactions: L-pipecolate + A = L-1-piperideine-6-carboxylate + AH2 + H(+) (RHEA:19777)
Comments:
- The product reacts with water to form (S)-2-amino-6-oxohexanoate.
